Glycerol degradation via glycerol kinase pathway in Variovorax paradoxus (strain S110)

Class: Polyol metabolism

Sub-pathway: sn-glycerol 3-phosphate from glycerol
Step 1 of 1: Glycerol kinase, gene glpK (Vapar_3399), UniProt C5CSQ9, EC 2.7.1.30
  glycerol + ATP = sn-glycerol 3-phosphate + ADP + H(+) [RHEA:21644]
  Regulation: Inhibited by fructose 1,6-bisphosphate (FBP).
  Evidence for the pathway: by sequence model
